Possible Homo sapiens genes, matched automatically to the figure's text: ARG1, TAM, RUBCNL, GZMB, FOXP3, CD80, MRE11, LDHA, CDH1, CDH2

Caption: Role of lactylation in tumors. Lactic acid exerts four major oncogenic roles in the tumor microenvironment. (1) Immune suppression: lactate accumulation and the consequent acidic pH promote M2 polarization of tumor-associated macrophages (upregulating ARG1, IL-10, VEGF) while reducing their proliferation (downregulating IFN-γ, GzmB); suppress CD8+ T cell function; expand regulatory T cells (upregulating FOXP3, IL-10); and impair dendritic cell maturation (downregulating MHC-II, CD80/86). (2) Metabolic reprogramming: driven by HIF-1α/c-Myc, key enzymes such as LDHA and MCT1/4 convert glucose-derived pyruvate into lactate, thereby supporting ATP production, biosynthetic precursors, and redox balance. (3) Drug resistance: lactate-derived H3K18la upregulates RUBCNL leading to bevacizumab resistance; lactylation of MRE11 enhances DNA damage repair causing chemo-/radio-resistance; and increased glycolysis with lactate production further sustains metabolic adaptation for resistance. (4) Tumor invasion and migration: lactic acid activates PI3K-AKT, NF-κB, and MAPK pathways to promote proliferation and survival; MCT1-mediated lactate uptake drives lactylation and regulates autophagy/oncogenic non-coding RNAs, while also inducing epithelial–mesenchymal transition (EMT)
Paper: Roles of lactate and lactylation in tumor immune suppression and drug resistance. Jiaqi Li, et al. Front Immunol. 2026 May 29;17(NA). PMC13260245, F3
Pathway figure: Lactylation in tumors
